A compound

## Properties
- Formula: C82H54O52
- Exact mass: 1870.1581
- Mol weight: 1871.27

## Classification
- Phytochemical compounds > Others > Tannins and galloyl derivatives > Ellagitannins

This compound is Agrimoniin.
KEGG compound C10210

## Cross-references
- CAS: 82203-01-8
- PubChem: 12396
- KNApSAcK: C00002907
- NIKKAJI: J442.147G
